Organism: Homo sapiens

Regulation collected from pathway and interaction resources:
- CNOT1+CNOT10+CNOT11+CNOT2+CNOT3+CNOT4+CNOT6+CNOT6L+CNOT7+CNOT8+CNOT9+TNKS1BP1 complex inhibits [this gene product] [SIGNOR; PMID 31320642]
- Signalling regulators without a cited paper, each activates [this gene product]: CDK6, PIM2 [PhosphoNetworks, Wang]
- AR (Androgen receptor) regulates transcription of [this gene product] [HTRIdb; PMID 20610535]
- FOXP3 (Forkhead box protein P3) regulates transcription of [this gene product] [HTRIdb; PMID 20554955]
- TP73 (Tumor protein p73) regulates transcription of [this gene product] [HTRIdb; PMID 21245298]
- CNOT1+CNOT10+CNOT11+CNOT2+CNOT3+CNOT4+CNOT6+CNOT6L+CNOT7+CNOT8+CNOT9+TNKS1BP1 complex represses the mRNA of [this gene product] [SIGNOR; PMID 31320642]
- hsa-miR-340-5p targets the mRNA of [this gene product] [miRTarBase, ncRDeathDB; PMID 25151966]
- hsa-miR-340;hsa-miR-340* targets the mRNA of [this gene product] [ncRDeathDB; PMID 25151966]
- Binding partners, no direction known: ATXN1 [HPRD, SPIKE; PMID 16713569]; SMAD1 [HPRD, SPIKE; PMID 15231748, 16713569]

Intercellular roles and location: intracellular
NetPath pathways: Thymic stromal lymphopoietin (TSLP)

Target: PUM1
Identifier: Q14671
Protein name: Pumilio homolog 1